Text mining of the figure suggests these Homo sapiens genes: EIF2A, ATF4, EIF2AK3

Caption: Probable mechanisms underpinning PERK signaling pathway’s effects on SBI. After SBI, PERK signaling was activated and p-PERK and p-eIF2α amounts were increased. In addition, the protein levels of ATF4 were increased and led to neuronal apoptosis. GSK2606414 intervention reversed these effects, reducing neuronal apoptosis and necrosis, which played a protective role in brain injury after SBI.
Paper: Possible mechanisms of the PERK pathway on neuronal apoptosis in a rat model of surgical brain injury. Mu-Yao Wu, et al. Am J Transl Res. 2021;13(2):732-742. PMC7868842, F5
Pathway figure: Probable mechanisms underpinning PERK signaling pathway’s effects on SBI
